MNXR186712: reaction in the MetaNetX namespace

Reaction: H(+) (MNXM1) + NADPH (MNXM738702) + mupirocin F1 (MNXM819122) = NADP(+) (MNXM5) + pseudomonate A (MNXM680912)
Mass and charge balanced.
Compounds:
- H(+) (MNXM1; mnx:PROTON), H, charge 1, SMILES [H+]
- NADPH (MNXM738702; chebi:57783), C21H26N7O17P3, charge -4, SMILES NC(=O)C1=CN([C@@H]2O[C@H](COP(=O)([O-])OP(=O)([O-])OC[C@H]3O[C@@H](N4C=NC5=C4N=CN=C5N)[C@H](OP(=O)([O-])[O-])[C@@H]3O)[C@@H](O)[C@H]2O)C=CC1
- mupirocin F1 (MNXM819122; metacycM:CPD-21462), C26H41O9, charge -1, SMILES C/C(=C\C(=O)OCCCCCCCCC(=O)[O-])C[C@@H]1OC[C@H](CC2OC2[C@@H](C)[C@H](C)O)C(=O)[C@H]1O
- NADP(+) (MNXM5; chebi:58349), C21H25N7O17P3, charge -3, SMILES NC(=O)C1=CC=C[N+]([C@@H]2O[C@H](COP(=O)([O-])OP(=O)([O-])OC[C@H]3O[C@@H](N4C=NC5=C4N=CN=C5N)[C@H](OP(=O)([O-])[O-])[C@@H]3O)[C@@H](O)[C@H]2O)=C1
- pseudomonate A (MNXM680912; metacycM:CPD0-2581), C26H43O9, charge -1, SMILES C/C(=C\C(=O)OCCCCCCCCC(=O)[O-])C[C@@H]1OC[C@H](CC2OC2[C@@H](C)[C@H](C)O)[C@@H](O)[C@H]1O
EC numbers: 1.1.1.M51

The same reaction in each source database:
- MetaCyc RXN-19861: pseudomonate A + NADP+ <= mupirocin F1 + NADPH + H+
- ModelSEED rxn46150: NADP + 9-({(2E)-4-[(2S,3R,4R,5S)-3,4-dihydroxy-5-({(2S,3S)-3-[(2S,3S)-3-hydroxybutan-2-yl]oxiran-2-yl}methyl)tetrahydro-2H-pyran-2-yl]-3-methylbut-2-enoyl}oxy)nonanoate = NADPH + H+ + mupirocin F1
